Reaction class: C1b-C2b:*-*:C1c+C1y-C1c+C2y; C1y-C2y:*-*:C1b+C5x+N1x-C2b+C5x+N1x
KEGG reaction class RC03127 (atom-type changes at the reaction centre, the different atoms and the matched atoms)

[Substrate-product pairs]
Albonoursin / Cyclo[(Z)-alpha,beta-didehydrophenylalanyl-L-leucyl]

[Reactions]
Cyclo[(Z)-alpha,beta-didehydrophenylalanyl-L-leucyl] + Oxygen <=> Albonoursin + Hydrogen peroxide (R10328)
